benzoyl-CoA 2,3-epoxidase subunit A
KEGG ortholog K15511
Symbol: boxA
EC: 1.14.13.208

## Reactions catalysed
- Benzoyl-CoA + NADPH + H+ + Oxygen <=> 2,3-Epoxy-2,3-dihydrobenzoyl-CoA + NADP+ + H2O (R09555)

## Pathways
- Benzoate degradation (map00362)
- Microbial metabolism in diverse environments (map01120)

## Functional classification
- Enzymes > 1. Oxidoreductases > 1.14  Acting on paired donors, with incorporation or reduction of molecular oxygen > 1.14.13  With NADH or NADPH as one donor, and incorporation of one atom of oxygen into the other donor > 1.14.13.208  benzoyl-CoA 2,3-epoxidase

## References
- Gescher J et al. Genes coding for a new pathway of aerobic benzoate metabolism in Azoarcus evansii. J Bacteriol 184:6301-15 (2002) doi:10.1128/JB.184.22.6301-6315.2002
